Module: CAM (Crassulacean acid metabolism), dark
KEGG module M00168
Class: Pathway modules > Energy metabolism > Carbon fixation

Reaction steps
1. Phosphoenolpyruvate + CO2 => Oxaloacetate. Orthophosphate + Oxaloacetate <=> H2O + Phosphoenolpyruvate + CO2 (R00345, EC 4.1.1.31); catalysed by phosphoenolpyruvate carboxylase (ppc, K01595). Genes: Arabidopsis PPC1, PPC4, PPC2, PPC3; E. coli ppc.
2. Oxaloacetate => (S)-Malate. (S)-Malate + NAD+ <=> Oxaloacetate + NADH + H+ (R00342, EC 1.1.1.299, 1.1.1.37); catalysed by malate dehydrogenase (mdh, K00024), malate dehydrogenase (MDH1, K00025), malate dehydrogenase (MDH2, K00026). Genes: human MDH1, MDH2; budding yeast MDH3, MDH1, MDH2; Arabidopsis c-NAD-MDH1, c-NAD-MDH2, c-NAD-MDH3, mMDH1, PMDH1, mMDH2, MDH, PMDH2; E. coli mdh.

Required orthologs, block by block
1. phosphoenolpyruvate carboxylase (ppc, K01595)
2. malate dehydrogenase (MDH1, K00025) or malate dehydrogenase (MDH2, K00026) or malate dehydrogenase (mdh, K00024)

Logical definition
K01595 (K00025,K00026,K00024)

Pathways
  Pyruvate metabolism (map00620)
  Carbon fixation in photosynthetic organisms (map00710)
  Metabolic pathways (map01100)
  Microbial metabolism in diverse environments (map01120)
  Carbon metabolism (map01200)
